Reaction: 1,2-Diacyl-sn-glycerol(16:0/20:4(5Z,8Z,11Z,14Z)) (MNXM1091516) + Phosphatidylcholine(18:2(9Z,12Z)/16:0) (MNXM1093779) = 1-18:2(9Z,12Z)-2-lysophosphatidylcholine (MNXM1091653) + Triacylglycerol (16:0/20:4(5Z,8Z,11Z,14Z)/16:0) (MNXM1094179)
Not balanced or not checked.
Compounds:
- 1,2-Diacyl-sn-glycerol(16:0/20:4(5Z,8Z,11Z,14Z)) (MNXM1091516; biggM:12dgr160204n6)
- Phosphatidylcholine(18:2(9Z,12Z)/16:0) (MNXM1093779; biggM:pc182n6160)
- 1-18:2(9Z,12Z)-2-lysophosphatidylcholine (MNXM1091653; biggM:1agpc182)
- Triacylglycerol (16:0/20:4(5Z,8Z,11Z,14Z)/16:0) (MNXM1094179; biggM:tag160204n6160)

The same reaction in each source database:
- BiGG: 1-18:2(9Z,12Z)-2-lysophosphatidylcholine + Triacylglycerol (16:0/20:4(5Z,8Z,11Z,14Z)/16:0) = Phosphatidylcholine(18:2(9Z,12Z)/16:0) + 1,2-Diacyl-sn-glycerol(16:0/20:4(5Z,8Z,11Z,14Z))

Names: Phospholipid: diacylglycerol acyltransferase (16:0/20:4(5Z,8Z,11Z,14Z)/16:0)

Source identifiers: BiGG PLDAGAT_PALM_ARA_PALM_PC_8_c
MetaNetX MNXR161875
